Curated chemical-gene interactions, Comparative Toxicogenomics Database
Organism: organism not stated

The compound results in increased activity of protein:
- NFE2L2 (PMID 22429928)

The compound results in increased expression of mRNA:
- NQO1 (PMID 8375015)

The compound results in decreased susceptibility to protein:
- TNF (PMID 23261677)

Interactions in context:
- the compound inhibits the reaction [[TNF protein co-treated with Cycloheximide] results in increased activity of CASP3 protein] (PMID 15950244)
- the compound inhibits the reaction [[TNF protein co-treated with Cycloheximide] results in increased activity of CASP7 protein] (PMID 15950244)
- the compound inhibits the reaction [[TNF protein co-treated with Cycloheximide] results in increased activity of CASP8 protein] (PMID 15950244)
- [the compound results in increased activity of NFE2L2 protein] promotes the reaction [[NFE2L2 protein binds to CBR1 promoter] which results in increased expression of CBR1 mRNA] (PMID 23247010, 23247010)
- the compound promotes the reaction [[[NFE2L2 protein binds to MAF protein] which binds to HMOX1 promoter] which results in increased expression of HMOX1 mRNA] (PMID 15832810, 15832810)
- the compound binds to and results in increased activity of NFE2L2 protein (PMID 15833929)

Compound: Butylated Hydroxyanisole (MeSH D002083)
